MNXR175115: xenobiotic-transporting ATPase

Reaction: H(+) (MNXM1) [side 1] + 5-Ribosylparomamine (MNXM38296) [side 2] + ADP (MNXM40333) [side 1] + phosphate (MNXM9) [side 1] = 5-Ribosylparomamine (MNXM38296) [side 1] + ATP (MNXM3) [side 1] + H2O (WATER) [side 1]
Mass and charge balanced. Transport between compartments.
Compounds:
- H(+) (MNXM1; mnx:PROTON), H, charge 1, SMILES [H+]
- 5-Ribosylparomamine (MNXM38296; chebi:81450), C17H33N3O11, charge 0, SMILES N[C@H]1[C@@H](O[C@H]2[C@H](O[C@@H]3O[C@H](CO)[C@@H](O)[C@H]3O)[C@@H](O)[C@H](N)C[C@@H]2N)O[C@H](CO)[C@@H](O)[C@@H]1O
- ADP (MNXM40333; chebi:456216), C10H12N5O10P2, charge -3, SMILES NC1=NC=NC2=C1N=CN2[C@@H]1O[C@H](COP(=O)([O-])OP(=O)([O-])[O-])[C@@H](O)[C@H]1O
- phosphate (MNXM9; chebi:43474), HO4P, charge -2, SMILES [H]OP(=O)([O-])[O-]
- ATP (MNXM3; chebi:30616), C10H12N5O13P3, charge -4, SMILES NC1=NC=NC2=C1N=CN2[C@@H]1O[C@H](COP(=O)([O-])OP(=O)([O-])OP(=O)([O-])[O-])[C@@H](O)[C@H]1O
- H2O (WATER; mnx:WATER), H2O, charge 0, SMILES [H]O[H]
EC numbers: 3.6.3.44 (Transferred entry: 7.6.2.2)

The same reaction in each source database:
- ModelSEED rxn18813 (xenobiotic-transporting ATPase; 3.6.3.44-RXN.ce.metaexp.CPD-14185_CPD-14185; ATP phosphohydrolase (steroid-exporting); ATP phosphohydrolase (xenobiotic-exporting); MDR protein; P-glycoprotein; PDR protein; multidrug-resistance protein; pleiotropic-drug-resistance protein; steroid-transporting ATPase): H2O [inside] + ATP [inside] + Ribosylparomamine [inside] = ADP [inside] + Phosphate [inside] + H+ [inside] + Ribosylparomamine [outside]
